Relations of Homo sapiens HGH1 in Comparative Toxicogenomics Database, through Pathway Commons
This database curates links between chemicals and genes. Its gene-to-gene pairs are inferred by rule, often only because both genes are linked to the same chemical, so the cited papers may not show a direct effect.

HGH1 has its expression controlled by INS [PMID 28628672].
HGH1 has its state changed by OGA.
HGH1 is affected by 3-isobutyl-1-methyl-7H-xanthine [PMID 28628672]; Copper [PMID 20971185]; FR900359 [PMID 37730182]; acrylamide [PMID 32763439]; bisphenol A [PMID 32156529, 36232920]; bisphenol F [PMID 28628672]; cadmium atom [PMID 24376830]; cobalt dichloride [PMID 19376846]; copper(II) sulfate [PMID 19549813]; dexamethasone [PMID 28628672]; doxorubicin [PMID 29803840]; enzyme inhibitor [PMID 23301498]; ethyl methanesulfonate [PMID 23649840]; formaldehyde [PMID 23649840]; indometacin [PMID 28628672]; iron dichloride [PMID 35984750]; ivermectin [PMID 32959892]; methyl methanesulfonate [PMID 23649840]; silicon dioxide [PMID 25895662]; sodium arsenite [PMID 34032870]; temozolomide [PMID 31758290]; urethane [PMID 28818685]; valproic acid [PMID 29154799].